Ortholog: 3-vinyl bacteriochlorophyllide hydratase
KEGG ortholog K11336
Symbol: bchF
EC: 4.2.1.165

[Reactions catalysed]
* 3-Vinylbacteriochlorophyllide a + H2O <=> 3-Hydroxyethylbacteriochlorophyllide a (R09054)
* Chlorophyllide + H2O <=> 3-Hydroxyethylchlorophyllide a (R09059)
* 3-Vinylbacteriochlorophyllide d + S-Adenosyl-L-methionine + H2O <=> Bacteriochlorophyllide d + S-Adenosyl-L-homocysteine (R09062)

[Pathways]
* Porphyrin metabolism (map00860)
* Biosynthesis of secondary metabolites (map01110)

[Functional classification]
* Enzymes > 4. Lyases > 4.2  Carbon-oxygen lyases > 4.2.1  Hydro-lyases > 4.2.1.165  chlorophyllide a 31-hydratase

[References]
* Kim EJ et al. Superoxide generation by chlorophyllide a reductase of Rhodobacter sphaeroides. J Biol Chem 283:3718-30 (2008) doi:10.1074/jbc.M707774200
* Burke DH et al. bchFNBH bacteriochlorophyll synthesis genes of Rhodobacter capsulatus and identification of the third subunit of light-independent protochlorophyllide reductase in bacteria and plants. J Bacteriol 175:2414-22 (1993) PMID:8385667
